Organism: Mus musculus
Specific function: Coreceptor for bacterial lipopolysaccharide. In concert with LBP, binds to monomeric lipopolysaccharide and delivers it to the LY96/TLR4 complex, thereby mediating the innate immune response to bacterial lipopolysaccharide (LPS) (PubMed:16148141). Acts via MyD88, TIRAP and TRAF6, leading to NF-kappa-B activation, cytokine secretion and the inflammatory response (PubMed:8612135, PubMed:15895089). Acts as a coreceptor for TLR2:TLR6 heterodimer in response to diacylated lipopeptides and for TLR2:TLR1 heterodimer in response to triacylated lipopeptides, these clusters trigger signaling from the cell surface and subsequently are targeted to the Golgi in a lipid-raft dependent pathway (By similarity). Acts as an accessory receptor for M.tuberculosis lipoproteins LprA, LprG and LpqH, in conjunction with coreceptors TLR2 and TLR1. The lipoproteins act as agonists to modulate antigen presenting cell functions in response to the pathogen (PubMed:19362712). Binds electronegative LDL (LDL(-)) and mediates the cytokine release induced by LDL(-) (By similarity).

Associated metabolites:
Lipopolysaccharide

Pathways:
Acute myeloid leukemia (map05221); Amoebiasis (map05146); Hematopoietic cell lineage (map04640); Legionellosis (map05134); Lipid and atherosclerosis (map05417); MAPK signaling pathway (map04010); NF-kappa B signaling pathway (map04064); Pertussis (map05133); Phagosome (map04145); Salmonella infection (map05132); Toll-like receptor signaling pathway (map04620); Transcriptional misregulation in cancer (map05202); Tuberculosis (map05152)

Gene Ontology:
Biological process: cellular response to diacyl bacterial lipopeptide; toll-like receptor 4 signaling pathway; receptor-mediated endocytosis; response to magnesium ion; response to heat; lipopolysaccharide-mediated signaling pathway; positive regulation of cytokine production; positive regulation of interferon-gamma production; positive regulation of tumor necrosis factor production; positive regulation of NIK/NF-kappaB signaling; cellular response to lipoteichoic acid; cellular response to triacyl bacterial lipopeptide; positive regulation of interleukin-8 production; cellular response to molecule of bacterial origin; positive regulation of endocytosis; response to molecule of bacterial origin; response to tumor necrosis factor; response to electrical stimulus; positive regulation of type I interferon production; response to ethanol; innate immune response; response to bacterium; inflammatory response; cellular response to lipopolysaccharide
Cellular component: extracellular space; Golgi apparatus; membrane raft; cell surface; lipopolysaccharide receptor complex; external side of plasma membrane; plasma membrane; anchored to external side of plasma membrane
Molecular function: lipoteichoic acid binding; lipopeptide binding; lipopolysaccharide binding

References:
PMID 15489334, PMID 19362712, PMID 2472171, PMID 8612135, PMID 2467257, PMID 1694207, PMID 16148141, PMID 15895089, PMID 21821728, PMID 24380872, PMID 15644310

Protein: Monocyte differentiation antigen CD14 (gene CD14, UniProt P10810, HMDBP13786); also called Myeloid cell-specific leucine-rich glycoprotein